Proposed pathway for polyoxin biosynthesis
Characterization of the Polyoxin Biosynthetic Gene Cluster from  Streptomyces cacaoi and Engineered Production of Polyoxin  H. Wenqing Chen, et al. J Biol Chem. 2009 Apr 17;284(16):10627-10638. PMC2667750, F8

Proposed pathway for polyoxin biosynthesis. The dashed line indicates the protein(s) for the proposed catalytic reaction(s) was/were not identified. R1 = CH3,CH3OH, or COOH; R = H, CH3,CH3OH, or COOH.? indicates the highly hypothetic protein functions deduced from bioinformatic analysis only.

Text mining of the figure suggests these Homo sapiens genes: POLH, POLL, POLI, POLK, NHS, POLE, POLG, POLM
